Organism: Homo sapiens

Components:
- SMARCA5 (SWI/SNF-related matrix-associated actin-dependent regulator of chromatin subfamily A member 5, UniProt O60264)
- BAZ1B (Tyrosine-protein kinase BAZ1B, UniProt Q9UIG0)

Disease: Williams-Beuren syndrome (MONDO:0008678): a rare genetic disease characterised by a developmental disorder associating a cardiac malformation (most frequently supra valvular aortic stenosis, SVAS) in 75% of cases, psychomotor retardation, a characteristic facial dysmorphism and a specific cognitive and behavioural profile. BAZ1B is located in the Williams-Beuren syndrome (WBS) critical region. WBS results from a hemizygous deletion of several genes on chromosome 7q11.23, thought to arise as a consequence of unequal crossing over between highly homologous low-copy repeat sequences flanking the deleted region.. Haploinsufficiency of BAZ1B may be the cause of some of the cardiovascular and musculo-skeletal abnormalities.
EC: 3.6.4, 2.7.10.2
Reactome: R-HSA-5683941
Evidence: physical interaction evidence used in manual assertion (ECO:0000353); intact:EBI-935118
References: PMID 16514417, PMID 11980720, PMID 19092802, PMID 15543136

Complex: WICH chromatin remodelling complex
Complex Portal accession: CPX-757
Also called: WBSC10:SMARCA5; WBSCR10:SMARCA5; WBSCR9:SMARCA5; WSTF:SMARCA5; BAZ1B:SNF2H; BAZ1B:WCRF135; WSTF-ISWI ATP-dependent chromatin-remodelling complex

Chromatin remodeling complex required for maintaining chromatin structure by regulating the spacing of nuclesomes during replication. It is recruited to the replication foci through a direct interaction between the BAZ1B subunit and the DNA clamp PCNA. It opens up chromatin after nucleosome assembly upstream of the replication fork and prevents aberrant heterochromatin formation shortly after DNA replication. The BAZ1B subunit phosphorylates H2A.X Tyr-142 regulating the H2A.X DNA damage response. Particularly important during embryonic and neonatal development, especially for craniofacial features.

Properties: The amino-terminal domain of BAZ1B (1-345), including its WAC domain and the C-motif, is responsible for the tyrosine kinase activity. This domain shares no sequence homology to any known kinase fold. MW = 700KDa.

Gene Ontology: histone binding (GO:0042393); protein tyrosine kinase activity (GO:0004713); chromatin remodeling (GO:0006338); pericentric heterochromatin (GO:0005721); WICH complex (GO:0090535); negative regulation of mitotic chromosome condensation (GO:1905213); nucleus (GO:0005634); ATP binding (GO:0005524); ATPase activity (GO:0016887); cellular response to DNA damage stimulus (GO:0006974); ATPase-dependent chromatin remodeler activity (GO:0140658)